Text mining of the figure suggests these Homo sapiens genes: C3, C1S, C4B, C4A, C5, C3AR1, CR2, CR1, C7, C6, C9, ITGB2, ITGAX

Caption: The complement cascade, shown here adapted from the IPA library, is the most significant pathway overrepresented by genes with age-dependent changes in expression in rTg4510 hippocampus. All gene expression changes in this pathway were increases in expression. The degree of shading in red corresponds to the amount of upregulation in rTg4510 hippocampus compared to tTA at 6.1 months of age, with the numbers indicating the fold-change.
Paper: Tau Overexpression Impacts a Neuroinflammation Gene Expression Network Perturbed in Alzheimer’s Disease. Paul D. Wes, et al. PLoS One. 2014;9(8):e106050. PMC4143352, Figure 5
Pathway figure: Tau Overexpression Impacts a Neuroinflammation Gene Expression Network Perturbed in Alzheimer’s Disease
